Regulon: Cagg_1084 regulon
Organism: Chloroflexus sp. Y-400-fl
Source: RegPrecise 3
Regulator type: Transcription factor
Size: 2 genes in 2 operons
Method: comparative genomics reconstruction; positions are relative to the first gene's start codon
Regulator family: GntR/Others
Regulator locus tag: Chy400_3103
Regulog: Cagg_1084 - Chloroflexia

Regulated operons:
- COG0730. Site: AAACATCAGATCATCAGATGAAT at -41 (score 6.9). Genes: COG0730 (Chy400_3102): predicted transporter.
- Cagg_1084. Site: AAACATCAGATGATATGATCTTT at -37 (score 7.3). Genes: Cagg_1084 (Chy400_3103): Transcriptional regulator, GntR family.
